Relations of Homo sapiens ZNF420 in Comparative Toxicogenomics Database, through Pathway Commons

ZNF420 is affected by 17beta-estradiol [PMID 36581016]; Resveratrol [PMID 23557933]; amiodarone [PMID 19774075]; arsenite(3-) [PMID 23974009]; benzo[a]pyrene [PMID 27901495]; ethyl methanesulfonate [PMID 23649840]; formaldehyde [PMID 20655997]; methyl methanesulfonate [PMID 23649840]; methylarsonous acid [PMID 23487506]; oxybenzone [PMID 36581016]; sodium arsenite [PMID 29319823]; succimer [PMID 26378955]; urethane [PMID 28818685]; valproic acid [PMID 28001369, 29154799].